Candidate Homo sapiens genes, from OCR of the figure and alias matching: SHH, SMO, SUFU, GSK3B, GLI2, GLI3

Caption: Depiction of the Hh pathway where activated and secreted SHh binds to a transmembrane protein, Ptch, which enables the activation of transmembrane protein, Smo. The binding of SHh to Ptch alleviates the repression of Smo and Smo is subsequently phosphorylated by PKA and CK1 which initiates a phosphorylation cascade enabling the recruitment of transcriptional activator, GliA. The Sufu serves the role of a negative regulator by binding Gli transcription factors (Gli1, Gli2, and Gli3) preventing the association of Smo and Gli in the absence of SHh binding to Ptch. Once Smo is activated and Ptch degraded, the Sufu‐Gli complex is dissociated and GliA translocates to the nucleus and initiates transcription of target genes associated with angiogenesis (VEGF), apoptosis (Bcl2), proliferation (cyclin D1), and stemness (SOX2). BCL2, B‐cell lymphoma 2; CK1, casein kinase 1; cyclin D1, cyclin D1; GliA, glioblastoma associated oncogene homolog A; Hh, hedgehog signaling pathway; PKA, protein kinase A; Ptch: patched; SHh, sonic hedgehog; Smo, smoothened; SOX2, SRY‐box transcription factor 2; Sufu, suppressor of fusion; VEGF, vascular endothelial growth factor
Paper: The Potential of Phytochemicals to Overcome Multidrug Resistance in Metastatic Melanoma. Jacqueline Maphutha, et al. Chem Biodivers. 2025 Nov 21;23(1). PMC12761366, F4
Pathway figure: Depiction of the Hh pathway where activated and secreted SHh binds to a transmembrane protein, Ptch, which enables the activation of transmembrane protein, Smo
